MNXR122243: sn-2 acyl-lipid omega-3 desaturase (ferredoxin)

Reaction: 2 a reduced ferredoxin [iron-sulfur] cluster + 2 H(+) + (2S)-1-O-(7Z,10Z)-hexadecadienoyl-2-O-linoleoyl-3-O-beta-D-galactopyranosyl-sn-glycerol + O2 = 2 an oxidized ferredoxin [iron-sulfur] cluster + 1-(9Z,12Z-octadecadienoyl)-2-(7Z,10Z,13Z-hexadecatrienoyl)-3-beta-D-galactosyl-sn-glycerol + 2 H2O
Mass and charge balanced.
Compounds:
- a reduced ferredoxin [iron-sulfur] cluster (MNXM169; metacycM:Reduced-ferredoxins), Fe2S2*8, charge 1, SMILES [*][*][Fe+2]1([*][*])[S-2][Fe+3]([*][*])([*][*])[S-2]1
- H(+) (MNXM1; mnx:PROTON), H, charge 1, SMILES [H+]
- (2S)-1-O-(7Z,10Z)-hexadecadienoyl-2-O-linoleoyl-3-O-beta-D-galactopyranosyl-sn-glycerol (MNXM6594; chebi:83006), C43H74O10, charge 0, SMILES CCCCC/C=C\C/C=C\CCCCCCCC(=O)OC[C@H](CO[C@@H]1O[C@H](CO)[C@H](O)[C@H](O)[C@H]1O)OC(=O)CCCCC/C=C\C/C=C\CCCCC
- O2 (MNXM735438; chebi:15379), O2, charge 0, SMILES O=O
- an oxidized ferredoxin [iron-sulfur] cluster (MNXM178; metacycM:Oxidized-ferredoxins), Fe2S2*8, charge 2, SMILES [*][*][Fe+3]1([*][*])[S-2][Fe+3]([*][*])([*][*])[S-2]1
- 1-(9Z,12Z-octadecadienoyl)-2-(7Z,10Z,13Z-hexadecatrienoyl)-3-beta-D-galactosyl-sn-glycerol (MNXM7976; slm:000500534), C43H72O10, charge 0, SMILES CC/C=C\C/C=C\C/C=C\CCCCCC(=O)O[C@H](COC(=O)CCCCCCC/C=C\C/C=C\CCCCC)CO[C@@H]1O[C@H](CO)[C@H](O)[C@H](O)[C@H]1O
- H2O (WATER; mnx:WATER), H2O, charge 0, SMILES [H]O[H]
EC numbers: 1.14.19.35 (sn-2 acyl-lipid omega-3 desaturase (ferredoxin))

The same reaction in each source database:
- MetaCyc RXN-8306: 1-18:2-2-16:2-monogalactosyldiacylglycerol + dioxygen + 2 a reduced ferredoxin [iron-sulfur] cluster + 2 H+ => 1-18:2-2-16:3-monogalactosyldiacylglycerol + 2 H2O + 2 an oxidized ferredoxin [iron-sulfur] cluster
